Candidate Homo sapiens genes, from OCR of the figure and alias matching: EGF, EGFR, MAPK1, MAPK3, MAPK11, MAPK12, MAPK13, MAPK14, MAPK8, MAPK9, MAPK10, YAP1, PDCD1, RPL17, CD274, JUN, TEAD1, TEAD2, TEAD3, TEAD4

Caption: The EGFR pathway regulates PD-L1 expression in NSCLC. Stimulation of EGF or activation of EGFR kinase domain induced PD-L1 expression may be through the activating Hippo/yes-associated protein (YAP) signaling pathway in human NSCLC cells. Inhibition of EGFR by EGFR-TKIs downregulates PD-L1 expression in human EGFR-driven NSCLC cells.
Paper: Epidermal Growth Factor Receptor (EGFR) Pathway, Yes-Associated Protein (YAP) and the Regulation of Programmed Death-Ligand 1 (PD-L1) in Non-Small Cell Lung Cancer (NSCLC). Ping-Chih Hsu, et al. Int J Mol Sci. 2019 Aug;20(15):3821. PMC6695603, F3
Pathway figure: EGFR pathway regulates PD-L1 expression in NSCLC
